The Glutamate-gated Ion Channel (GIC) Family of Neurotransmitter Receptors (TC 1.A.10) (part 2 of 2)
============================================================

Transporter Classification Database family. Class 1: Channels/Pores; subclass 1.A: α-Type Channels. Superfamily: VIC Superfamily. 41 transport systems.

1.A.10.1.13  Glu2 AMPA receptor (GluR-2; GluR2-flop; CX614; GluA2). The 3-d structure is known at 3.6 Å resolution. It shows a 4-fold axis of symmetry in the transmembrane domain, and a 2-fold axis of symmetry overall, although it is a homotetramer (Sobolevsky et al. 2009). A structure showing an agoniar-bound form of the rat GluA2 receptor revealed conformational changes that occur during gating (Yelshanskaya et al. 2014). GluR2 interacts directly with β3 integrin (Pozo et al., 2012). In general, integrin receptors form macromolelcular complexes with ion channels (Becchetti et al. 2010). TARPS are required for AMP receptor function and trafficking, but seven other auxiliary subunits have also been identified (Sumioka 2013). For example, AMPA receptors are regulated by S-SCAM through TARPs (Danielson et al. 2012). The C-terminal domains of various TARPs (TC#8.A.16.2) play direct roles in the regulation of GluRs (Sager et al. 2011). Whole-genome analyses have linked multiple TARP loci to childhood epilepsy, schizophrenia and bipolar disorders (Kato et al. 2010). Thus, TARPs emerge as vital components of excitatory synapses that participate both in signal transduction and in neuropsychiatric disorders. The architecture of a fully occupied GluR2-TARP complex has been illucidated by cryoEM, showing the homomeric GluA2 AMPA receptor saturated with TARP Υ2 subunits, showing how the TARPs are arranged with four-fold symmetry around the ion channel domain, making extensive interactions with the M1, M2 and M4 TMSs (Zhao et al. 2016). The binding mode and sites for prototypical negative allosteric modulators at the GluA2 AMPA receptor revealing new details of the molecular basis of molulator binding and mechanisms of action (Stenum-Berg et al. 2019). Drug effects, regulatory protein modulators and positive allosteric modulators have been reviewed (Fu et al. 2019). TARP γ2 converts the desensitized state to the high-conductance state which exhibits tighter coupling between subunits in the extracellular parts of the receptor (Carrillo et al. 2020). Sex-dependent differences have been observed in the Ischemia/Reperfusion-induced expression of AMPA receptors (Achzet and Jackson 2024).
  Example: GluR-2 of Homo sapiens (P42262) Drug effects, regulatory protein modulators and positive allosteric modulators have been reviewed (Fu et al. 2019). [Animals]
  Substrates: ion, calcium(2+)
  Protein: GRIA2 (P42262) - Glutamate receptor 2 - Homo sapiens (Human) - 6 TMS - Cell membrane / Multi-pass membrane protein
  Structures: 2WJW, 2WJX, 2XHD, 3R7X, 3RN8, 3RNN, 3UA8, 3kg2, 4u1w, 4u1x, 4u1y, 4u4f, 4u5b, 4u5c, 4u5e, 4u5f, 5ide, 5kbs, 5kbv, 5kk2, 5H8S, 5YBF, 5YBG, 5ZG0, 5ZG1, 5ZG2, 5ZG3
  PMIDs: 8003671, 15489334, 7523595, 14687553, 15247289
  Pfam: PF01094, PF00060, PF10613

1.A.10.1.14  Ionotropic receptor 25a, Ir25a. Not involved in salt sensing (Zhang et al. 2013). It resets the circadian clock in response to temperature (Chen et al. 2015). Monoacylglycerol acyltransferase maintains ionotropic receptor expression for cool temperature sensing and avoidance in Drosophila (Deng et al. 2025).
  Example: Ir25a of Drosophila melanogaster [Invertebrate animals]
  Substrates: ion
  Protein: Ir25a (E9NA96) - Ionotropic receptor 25a - Drosophila melanogaster (Fruit fly) - 4 TMS

1.A.10.1.15  Glutamate ionotropic receptor homologue
  Example: Glutamate receptor in Daphnia pulex (water flea) [Invertebrate animals (insects)]
  Substrates: ion
  Protein: E9FS24 - Putative uncharacterized protein - Daphnia pulex (Water flea) - 4 TMS

1.A.10.1.16  Olfactory ionotropic receptor, Ir93a of 842 aas
  Example: Ir93a of Panulirus argus (spiny lobster) [Animals]
  Substrates: ion
  Protein: M9TLB3 - Olfactory ionotropic receptor IR93a - Panulirus argus (Caribbean spiny lobster) - 6 TMS

1.A.10.1.17  Ionotropic sodium channel; attractive, sodium gustatory sensory receptor for positive salt taste. Not involved in salt avoidance which uses a distinct receptor (Zhang et al. 2013).
  Example: Ir76b of Drosophila melanogaster [Invertebrate animals]
  Substrates: sodium(1+)
  Protein: Ir76b (Q9VW78) - Ionotropic receptor coreceptor Ir76b - Drosophila melanogaster (Fruit fly) - 3 TMS

1.A.10.1.18  Calcium channel of 551 aas, Glr1 (Wheeler and Brownlee 2008).
  Example: Glr1 of Chlamydomonas reinhardtii
  Substrates: calcium(2+)
  Protein: A8ISB5 - Predicted protein - Chlamydomonas reinhardtii - 3 TMS

1.A.10.1.19  Olfactory glutamate-like ionotropic receptor, kainate 2 isoform X1 of 754 aas and 4 TMSs. Chen et al. 2017 identify 102 putative IR genes, (dubbed AalbIr genes) in the mosquito Aedes albopictus (Skuse), 19 of which showed expression in the female antenna. These putative olfactory AalbIRs share four conservative hydrophobic domains similar to the transmembrane and ion channel pore regions found in conventional iGluRs. To determine their potential functions in host-seeking, Chen et al. 2017 compared their transcript expression levels in the antennae of blood-fed females with that of non-blood-fed females. Three AalbIr genes showed downregulation when the mosquito finished a bloodmeal.
  Example: Olfactory receptor of Aedes albopictus (Asian tiger mosquito) (Stegomyia albopicta)
  Substrates: calcium(2+), sodium(1+), potassium(1+), inorganic cation
  Protein: XP_019931100.1 - PREDICTED: glutamate receptor ionotropic, kainate 2 isoform X1 - Aedes albopictus - 5 TMS

1.A.10.1.20  Heteromeric ionotropic NMDA receptor (NMDAR) consisting of two subunits, GluN1 (938 aas) and GluN2A (1464 aas). Positions of the Mg2+ and Ca2+ ions in the ion channel divalent cation binding site have been proposed, and differences in the structural and dynamic behavior of the channel proteins in the presence of Mg2+ or Ca2+ have been analyzed (Mesbahi-Vasey et al. 2017). GRIN variants in receptor M2 channel pore-forming loop are associated with neurological diseases (Li et al. 2019). Disease-associated variants have revealed mechanistic aspect of the NMDA receptor (Amin et al. 2021). Cross-subunit interactions that stabilize open states mediate gating in NMDA receptors (Iacobucci et al. 2021). The gating mechanism and a modulatory niche of human GluN1-GluN2A NMDA receptors have been reported (Wang et al. 2021). GluN2A and GluN2B NMDA receptors apparently use distinct allosteric routes (Tian et al. 2021). A negative allosteric modulatory site in the GluN1 M4 determines the efficiency of neurosteroid modulation (Langer et al. 2021). Excitatory signaling mediated by NMDAR is critical for brain development and function, as well as for neurological diseases and disorders. Channel blockers of NMDARs can be used for treating depression, Alzheimer's disease, and epilepsy. Chou et al. 2022 monitored the binding of three clinically important channel blockers: phencyclidine, ketamine, and memantine in GluN1-2B NMDARs at local resolutions of 2.5-3.5 Å around the binding site. The channel blockers form interactions with pore-lining residues, which control mostly off-speeds but not on-speeds (Chou et al. 2022). NMDAR channel blockers include MK-801, phencyclidine, ketamine, and the Alzheimer's disease drug memantine, can bind and unbind only when the NMDAR channel is open. NMDAR channel blockers can enter the channel through two routes: the well-known hydrophilic path from extracellular solution to channel through the open channel gate, and also a hydrophobic path from plasma membrane to channel through a gated fenestration (Wilcox et al. 2022). Pregnane-based steroids are positive NMDA receptor modulators that may compensate for the effect of loss-of-function disease-associated GRIN mutations (Kysilov et al. 2022). The NMDA receptor C-terminal domain signals in development, maturity, and disease (Haddow et al. 2022). Blood tissue Plasminogen Activator (tPA) of liver origin contributes to neurovascular coupling involving brain endothelial N-Methyl-D-Aspartate (NMDA) receptors (Furon et al. 2023). Two gates mediate NMDA receptor activity and are under subunit-specific regulation (Amin et al. 2023). One of the main molecular mechanisms of ketamine action is the blockage of NMDA-activated glutamate receptors (Pochwat 2022). The S1-M1 linker of the NMDA receptor controls channel opening (Xie et al. 2023). Binding and dynamics demonstrated the destabilization of ligand binding for the S688Y mutation in the NMDA receptor GluN1 subunit (Chen et al. 2023). The functional effects of disease-associated NMDA receptor variants have been reviewed (Moody et al. 2023). Co-activation of NMDAR and mGluRs controls protein nanoparticle-induced osmotic pressure in neurotoxic edema (Zheng et al. 2023). Disease-associated nonsense and frame-shift variants resulting in the truncation of the GluN2A or GluN2B C-terminal domain decreases NMDAR surface expression and reduces potentiating effects of neurosteroids (Kysilov et al. 2024). De novo GRIN variants in the M3 helix associated with neurological disorders control channel gating of the NMDA receptor (Xu et al. 2024). Ketamine is a rapid and potent antidepressant. Ketamine injection in depressive-like mice specifically blocks NMDARs in lateral habenular (LHb) neurons, but not in hippocampal pyramidal neurons (Chen et al. 2024). This regional specificity depended on the use-dependent nature of ketamine as a channel blocker, local neural activity, and the extrasynaptic reservoir pool size of NMDARs. Activating hippocampal or inactivating LHb neurons swapped their ketamine sensitivity. Conditional knockout of NMDARs in the LHb occluded ketamine's antidepressant effects and blocked the systemic ketamine-induced elevation of serotonin and brain-derived neurotrophic factor in the hippocampus (Chen et al. 2024). NMDA receptor-modulating treatments for cognitive and plasticity deficits in schizophreniahave been studied (Sehatpour and Kantrowitz 2025). Patient-derived NMDAR mAbs combined with single-particle cryo-EM reveal multiple GluN1 epitopes and distinct functional effects (Spatola and Dalmau 2025). The N-methyl-D-aspartate receptor (NMDAR) is unique among all ligand-gated channels, requiring two ligands, glutamate and glycine, for activation. These receptors function as heterotetrameric ion channels, with the channel opening dependent on the simultaneous binding of glycine and glutamate to the extracellular ligand-binding domains (LBDs) of the GluN1 and GluN2 subunits, respectively (Chou et al. 2024). Positive allosteric modulators have been identified (Li et al. 2025).
  Example: NMDAR of Homo sapiens
  Proteins: GRIN1 (Q05586) - Glutamate receptor ionotropic, NMDA 1 - Homo sapiens (Human) - 3 TMS - Cell membrane / Multi-pass membrane protein; GRIN2A (Q12879) - Glutamate receptor ionotropic, NMDA 2A - Homo sapiens (Human) - 4 TMS
  Structures: 2NR1, 3BYA, 2HQW, 5H8F, 5H8H, 5H8N, 5H8Q, 5I2K, 5I2N, 5KCJ, 5KDT, 5TP9, 5TPA, 6IRA, 6IRF, 6IRG, 6IRH, 3NFL
  OMIM: 138249

1.A.10.1.21  Glutamate receptor 1, GluR1; Glr-1 of 962 aas and 5 TMSs. Plays a role in controlling movement in response to environmental cues such as food availability and mechanosensory stimulation such as the nose touch response (Campbell et al. 2016). Regluated by SOL1 (TC# 8.A.47.2.1) (Walker et al. 2006).
  Example: Glr-1 of Caenorhabditis elegans
  Protein: glr-1 (P34299) - Glutamate receptor 1 - Caenorhabditis elegans - 5 TMS - Cell junction / Multi-pass membrane protein

1.A.10.1.22  NMDA-like glutamate receptor, NR1, of 964 aas and 4 TMSs. It functions in the organization of feeding, locomotory and defensive behaviors. Two are present, NR1-1 and NR1-2 in nurrons (Ha et al. 2006).
  Example: NR1 of Aplysia californica (California sea hare)
  Protein: Q7YXV6 - NMDA-like glutamate receptor protein - Aplysia californica (California sea hare) - 3 TMS - Cell junction

1.A.10.1.23  Ionotropic glutamate receptor, GluR1 (GluR-1, GluR1-flip; GRIA1; GluH1; CTZ; GluA1) of 906 aas and 4 - 6 TMSs. L-glutamate acts as an excitatory neurotransmitter at many synapses in the central nervous system. Binding of the excitatory neurotransmitter, L-glutamate, induces a conformational change, leading to the opening of the cation-specific channel, thereby converting the chemical signal to an electrical impulse upon entry of Na+ and Ca2+. The receptor then desensitizes rapidly and enters a transient inactive state, characterized by the presence of bound agonist. In the presence of CACNG4 or CACNG7 or CACNG8, it shows resensitization characterized by a delayed accumulation of current flux upon continued application of glutamate (Kato et al. 2010). The polyamines, spermine, spermidine and putrescine can be drawn into the permeation pathway and get stuck, blocking the movement of other ions. The degree of this polyamine-mediated channel block is highly regulated by processes that control the free cytoplasmic polyamine concentration, the membrane potential, and the iGluR subunit composition (Bowie 2018). (-)-Arctigenin and a series of new analogues have been synthesised and tested for their potential as AMPA and kainate receptor antagonists of human homomeric GluA1 and GluK2 receptors, and thus potential drugs for epilepsy treatment (Rečnik et al. 2021). It may play a role in osteoporosis (Wu et al. 2023).
  Example: GluR-1 of Homo sapiens
  Substrates: calcium ion, inorganic cation
  Protein: GRIA1 (P42261) - Glutamate receptor 1 - Homo sapiens (Human) - 5 TMS - Cell membrane / Multi-pass membrane protein

1.A.10.1.24  Glutamate-gated receptor 3.6 of 903 aas, GLR3.6. It probably acts as non-selective cation channel, transporting Ca2+ into the cell. It mediates leaf-to-leaf wound signaling. GLR3/6 may be involved in light-signal transduction and calcium homeostasis via the regulation of calcium influx into cells (Mousavi et al. 2013). Together with GLR3.3 (TC# 1.A.10.1.10), it plays a roles in nervous system-like signaling in plant defense. GLR3.3 and GLR3.6 play different roles by a mechanism that differs substantially from that in animals (Toyota et al. 2018). The orthologous channel protein in Dionaea muscipula may play a role in touch-induced hair calcium-electrical signals that excite the Venus flytrap (Scherzer et al. 2022).
  Example: GLR3.6 of Arabidopsis thaliana
  Substrates: calcium ion, inorganic cation
  Protein: GLR3.6 (Q84W41) - Glutamate receptor 3.6 - Arabidopsis thaliana (Mouse-ear cress) - 3 TMS - Membrane / Multi-pass membrane protein

1.A.10.1.25  NMDA receptor subtype 1, NMDAR1, of glutamate-gated ion channels with high calcium permeability and voltage-dependent sensitivity to magnesium. This protein plays a key role in synaptic plasticity, synaptogenesis, excitotoxicity, memory acquisition and learning. It mediates neuronal functions in glutamate neurotransmission and is involved in cell surface targeting of NMDA receptors. It plays a role in associative learning and in long-term memory consolidation (Xia et al. 2005). F654A and K558Q mutations affect ethanol-induced behaviors in Drosophila.(Troutwine et al. 2019).
  Example: NMDAR of Drosophila melanogaster (Fruit fly)
  Substrates: calcium ion, cation
  Protein: Nmdar1 (Q24418) - Glutamate [NMDA] receptor subunit 1 - Drosophila melanogaster (Fruit fly) - 3 TMS - Cell membrane / Multi-pass membrane protein

1.A.10.1.26  Ionotropic receptor 21a, Ir21a, of 842 aas and 5 or 6 TMSs. Ir21a is a cooling receptor that drives heat seaking in insects to their warm blooded hosts (Greppi et al. 2020). Although Ir21a mediates heat avoidance in Drosophila, it drives heat seeking and heat-stimulated blood feeding in Anopheles. At a cellular level, Ir21a is essential for the detection of cooling, suggesting that during evolution, mosquito heat seeking relied on cooling-mediated repulsion. Thus, the evolution of blood feeding in Anopheles involves repurposing an ancestral thermoreceptor from non-blood-feeding Diptera (Greppi et al. 2020). Monoacylglycerol acyltransferase maintains ionotropic receptor expression for cool temperature sensing and avoidance in Drosophila (Deng et al. 2025).
  Example: Ir21a of Drosophila melanogaster
  Protein: Ir21a (Q9VPI2) - Ionotropic receptor 21a - Drosophila melanogaster (Fruit fly) - 5 TMS - Cell membrane / Multi-pass membrane protein

1.A.10.1.27  Ionotropic receptor precursor, Ir21a, of 948 aas and 5 TMSs. They are found in the sensory endings of neurons in antenna (Greppi et al. 2020).
  Example: Ir21a of Aedes aegypti (yellow fever mosquito)
  Protein: NP_001345259.1 - ionotropic receptor 21a precursor - Aedes aegypti - 5 TMS

1.A.10.1.28  Glutamate receptor ionotropic, kainate 5, GluK5 or GRIK5, of 980 aas and 4 TMSs. L-glutamate acts as an excitatory neurotransmitter at many synapses in the central nervous system. The postsynaptic actions of Glu are mediated by a variety of receptors that are named according to their selective agonists. This receptor binds kainate > quisqualate > domoate > L-glutamate >> AMPA >> NMDA = 1S,3R-ACPD. The transciption profile (transcriptome) of its gene as well as those of other Ca2+ transporters has been determined as a function of embryonic stage in mice, up until birth (Bouron 2020). Partial agonism in heteromeric GLUK2/GLUK5 kainate receptor has been documented, and partial agonism observed with AMPA binding is mediated primarily due to differences in the GluK2 subunit, highlighting the distinct contributions of the subunits towards activation (Paudyal et al. 2023).
  Example: GRIK5 of Homo sapiens
  Substrates: calcium(2+)
  Protein: GRIK5 (Q16478) - Glutamate receptor ionotropic, kainate 5 - Homo sapiens (Human) - 4 TMS - Cell membrane / Multi-pass membrane protein

1.A.10.1.29  Fusion protein with an N-terminal glycine receptor/chloride channel domain (residues 1 - 470) like 1.A.9.3.1 and a C-terminal glutamate receptor/cation channel domain (residues 500 to the end) like 1.A.10.1.13. This fusion protein is from Tupaia chinensis (chinese tree shrew), and the two domains are 93.8% and 97.4% identical to the two proteins (both from Homo sapiens) that they hit in TCDB as noted above. It should be noted that the fusion proteins reported here and in TC#s 1.A.10.1.20 - 23 could reflect the presence of true fusion proteins, or they could be a result of sequencing errors.
  Example: Fusion protein of Tupaia chinensis
  Substrates: chloride, sodium(1+), potassium(1+), calcium ion, anion, cation
  Protein: ELV12724.1 - Glutamate receptor 2 - Tupaia chinensis - 9 TMS

1.A.10.1.30  Fusion protein having an N-terminal domain homologous to a glycine receptor (GlyR; residues 1 - 466, 66% identical to TC# 1.A.9.3.1 (GlyR of Homo sapiens)), a central domain homologous to a glutamate receptor (GluR; residues 459 - 1296, 85.5% identical to 1.A.10.1.13, GluR of Homo sapiens)), and a C-terminal domain homologous to a DMT carrier (TC# 2.A.7.8.1, an uncharacerized protein, Yrr6 of Caenorhabditis elegans).
  Example: GlyR-GluR-DMT fusion protein of Bagarius yarrelli
  Substrates: inorganic ion
  Protein: TSN95727 - TSN95727.1 Glutamate receptor 2 - Bagarius yarrelli - 16 TMS

1.A.10.1.31  Fusion protein of 2281 aas and 3 TMSs, two plus a central P-loop at residues 546 - 640 followed by one more TMS (residues 806 - 825) within an N-terminal glutamate receptor domain (residues 1 - 888) similar to that of TC# 1.A.10.1.6 (61% identity) and a C-terminal protein kinase domain (residues 1670 - 2273) homologous to the entirety of TC# 8.A.104.1.4 of 671 aas; 64% identity. The central part of this large fusion protein shows sequence similarity (~40% identity) with a nuclear chromatin condensation inducer (TC#3.A.18.1.1; Q9UKV3).
  Example: Fusion protein of Scophthalmus maximus
  Substrates: inorganic ion
  Protein: KAF0045484.1 - hypothetical protein F2P81_002013 - Scophthalmus maximus - 6 TMS

1.A.10.1.33  Fusion protein of 1324 aas and 7 putative TMSs in a 1 (N-terminal) + 2 TMSs with a central P-loop + 3 TMSs + 1 C-terminal TMS. The N-terminal ionotropic glutamate receptor , kainate 2-like domain is 43% identical to TC#1.A.10.1.11 while the C-terminal domain is homologous to the N-terminal part of TC# 1.A.9.1.6 (residues 1005 to 1239 in this fusion protein.
  Example: Fusion protein of Dermatophagoides pteronyssinus
  Substrates: inorganic ion
  Protein: XP_027195278.1 - glutamate receptor ionotropic, kainate 2-like - Dermatophagoides pteronyssinus - 8 TMS

1.A.10.1.34  Glutamate receptor, ionotropic, delta-1, GRID1or GluD1, of 1009 aas and 5 or 6 TMSs in a 1 or 2 TMSs (N-terminus) + 2 or 3 TMSs + 1 TMS (C-terminus) arrangement. GluD1 is a signal transduction device disguised as an ionotropic receptor (Dai et al. 2021). GABA rather than L-glutamate acts as an excitatory neurotransmitter at many synapses in the central nervous system. Delta glutamate receptors have been reported to be functional glycine- and serine-gated cation channels in situ (Carrillo et al. 2021). Clinical features, functional consequences, and rescue pharmacology of missense GRID1 and GRID2 human variants have been described (Allen et al. 2023). GluD1 binds GABA and controls inhibitory plasticity (Piot et al. 2023). Fast synaptic neurotransmission in the vertebrate central nervous system relies primarily on ionotropic glutamate receptors (iGluRs), which drive neuronal excitation, and type A γ-aminobutyric acid receptors (GABAARs), which are responsible for neuronal inhibition. The GluD1 receptor, an iGluR family member, is present at both excitatory and inhibitory synapses. GluD1 binds GABA, and activation produces long-lasting enhancement of GABAergic synaptic currents in the adult mouse hippocampus through a non-ionotropic mechanism that is dependent on trans-synaptic anchoring. The identification of GluD1 as a GABA receptor that controls inhibitory synaptic plasticitywas reported by Piot et al. 2023.
  Example: GRID1 of Homo sapiens
  Protein: GRID1 (Q9ULK0) - Glutamate receptor ionotropic, delta-1 - Homo sapiens (Human) - 3 TMS - Cell membrane / Multi-pass membrane protein

1.A.10.1.35  
  Substrates: ion
  Protein: XP_015792522.1

1.A.10.2.1  Glutamate-gated ionotropic K+ channel receptor, GluR0 (5TMSs). X-ray structures are available (PDB: 1IIT) (Lee et al. 2005; Lee et al. 2008) GluR6 (TC# 1.A.10.1.11), carrying the pore loop plus adjacent transmembrane domains of this prokaryotic, glutamate-gated, K+-selective GluR0, adopted several electrophysiological properties of the donor pore upon pore transplantation (Hoffmann et al. 2006).
  Example: GluR0 of Synechocystis sp. PCC6803 [Bacteria]
  Substrates: potassium(1+)
  Protein: P73797 - GluRO aka SLR1257 - Synechocystis sp. (strain PCC 6803) - 5 TMS - Cell membrane / Multi-pass membrane protein
  Structures: 1II5, 1IIT, 1IIW
  PMIDs: 8905231
  Pfam: PF07885, PF00060, PF00497

1.A.10.2.2  Probable Ionotropic glutamate receptor (GluR)
  Example: GluR homologue of Algoriphagus sp. PR1 (A3I049) [Bacteriodetes]
  Substrates: ion
  Protein: A3I049 - Ionotropic glutamate receptor - Algoriphagus sp. PR1 - 5 TMS
  PMIDs: 21183675
  Pfam: PF07885, PF00060, PF00497

1.A.10.2.3  Probably Ionotropic glutamate receptor (GluR)
  Example: GluR homologue of Chlorobium luteolum (Q3B5G3) [Chlorobi]
  Substrates: ion
  Protein: Q3B5G3 - Amino acid ABC transporter substrate-binding protein, PAAT family - Pelodictyon luteolum (strain DSM 273) - 4 TMS
  Pfam: PF07885, PF00060, PF00497

1.A.10.2.4  Probable Ionotropic glutamate receptor (GluR)
  Example: GluR homologue of Vibrio fischeri (B5FDH7) [Proteobacteria]
  Substrates: ion
  Protein: B5FDH7 - Glutamate-gated potassium channel - Vibrio fischeri (strain MJ11) - 4 TMS
  Pfam: PF00060, PF00497

1.A.10.2.5  Uncharacterized protein of 1003 aas and 5 - 7 TMSs
  Example: UP of Chlamydomonas reinhardtii (Chlamydomonas smithii)
  Protein: A8IVT4 - Predicted protein - Chlamydomonas reinhardtii - 4 TMS

1.A.10.3.1  Ionotropic ligand (glutamate) receptor of 433 aas and 3 or 4 TMSs (Greiner et al. 2018).
  Example: GluR of Paramecium bursaria Chlorella virus IL-3A
  Substrates: ion
  Protein: M1H542 - Ligand-gated ion channel - Paramecium bursaria Chlorella virus IL-3A - 3 TMS

1.A.10.3.2  Ligand-gated ion channel of 448 aas and 4 TMSs in a 3 + 1 TMS arrangement.
  Example: LIC of Only Syngen Nebraska virus 5
  Protein: YP_009325584.1 - Ligand-gated ion channel - Only Syngen Nebraska virus 5 - 3 TMS